Organism: Escherichia coli K-12 MG1655
Source: RegulonDB 14.5
Location: 1103951-1105293, forward strand
Promoter sequences: the transcription start is the capital letter

Genes in order:
1. csgB (b1041): curlin, minor subunit
2. csgA (b1042): curlin
3. csgC (b1043): curlin chaperone

Transcription units:
- csgC, from promoter csgCp. Unrated evidence.
- csgA, from promoter csgAp (sigma70), start -211 from csgA, sequence agtagcaaccgggcaaagattgaccagacaggagattataaccttgcatatattgatcagGcgggcagtgccaacgatgcc; activated by BolA-phosphate. Weak evidence, PMID 30536863.
- csgB, csgA, csgC, from promoter csgBp2 (sigma38), start -92 from csgB, sequence aagaaaaatacaacgcgcgggtgagttattaaaaatatttccgcagacatactttccatcGtaacgcagcgttaacaaaat; activated by CsgD; repressed by phosphorylatedBtsR, FliZ, CpxR-phosphorylated. Strong evidence, PMID 7854117, 36344808, 15743952, 21559929, 22247152, 27434665, 16816193.
- csgB, csgA, csgC, from promoter csgBp (sigma70), start -92 from csgB, sequence aagaaaaatacaacgcgcgggtgagttattaaaaatatttccgcagacatactttccatcGtaacgcagcgttaacaaaat; activated by CsgD; repressed by CpxR-phosphorylated, FliZ, phosphorylatedBtsR. Strong evidence, PMID 7854117, 36344808, 15743952, 21559929, 22247152, 27434665, 16816193.

Operon: csgBAC
